Compound: 1-alpha,24(R)-Dihydroxyvitamin D3
KEGG compound C12919
Also called: Tacalcitol

[Properties]
  Formula: C27H44O3
  Exact mass: 416.3290
  Mol weight: 416.64

[Classification]
  Lipids > ST  Sterol lipids > ST03 Secosteroids > ST0302 Vitamin D3 and derivatives

[Comment]
  Same as: D08554

[Cross-references]
  CAS: 57333-96-7
  PubChem: 583308
  ChEBI: 32176
  LIPIDMAPS: LMST03020257
  J-GLOBAL: J240.190H
